One subsystem of iACB23LX: Novel high-quality model of A. baumannii ATCC 17978 (BioModels MODEL2309120001), a genome-scale metabolic model of Acinetobacter baumannii ATCC 17978: 14 reactions and 19 genes.

1. 4 hydroxybenzoate NADPHoxygen oxidoreductase  3 hydroxylating, EC 1.14.13.2, 1.14.13.33
   4-Hydroxybenzoate + H+ + NADPH + O2 -> 3,4-Dihydroxybenzoate + H2O + NADP+  (cytosol)
   Genes: YP_001084386.1

2. Protocatechuate 3 4 dioxygenase, EC 1.13.11.3
   3,4-Dihydroxybenzoate + O2 -> Cis,cis-Butadiene-1,2,4-tricarboxylate + 2 H+  (cytosol)
   Genes: YP_001084913.1 and YP_001084914.1

3. 3 carboxy cis cis muconate cycloisomerase, EC 5.5.1.2
   Cis,cis-Butadiene-1,2,4-tricarboxylate + H+ -> 4-Carboxymuconolactone  (cytosol)
   Genes: YP_001084919.1

4. 4-CARBOXYMUCONOLACTONE-DECARBOXYLASE-RXN, EC 4.1.1.44
   4-Carboxymuconolactone + H+ -> 5-Oxo-4,5-dihydrofuran-2-acetate + CO2  (cytosol)
   Genes: YP_001084915.1 or YP_001085356.1

5. 3-oxoadipate enol-lactone hydrolase, EC 3.1.1.24
   5-Oxo-4,5-dihydrofuran-2-acetate + H2O -> 3-Oxoadipate + H+  (cytosol)
   Genes: YP_001084879.1

6. 3-oxoadipate CoA-transferase, EC 2.8.3.6
   3-Oxoadipate + Succinyl-CoA -> 3-Oxoadipyl-CoA + Succinate  (cytosol)
   Genes: YP_001084875.1 and YP_001084922.1

7. 3-oxoadipyl-CoA thiolase, EC 2.3.1.16, 2.3.1.174
   CoA + 3-Oxoadipyl-CoA -> Acetyl-CoA + Succinyl-CoA  (cytosol)

8. Acetyl-CoA C-acetyltransferase, EC 2.3.1.9
   2 Acetyl-CoA <-> Acetoacetyl-CoA + CoA  (cytosol)
   Genes: YP_001084758.1 or YP_001085850.1 or YP_001085860.1

9. 3-Hydroxybutanoyl-CoA:NADP+ oxidoreductase, EC 1.1.1.157, 1.1.1.35
   Acetoacetyl-CoA + H+ + NADPH <-> (S)-3-Hydroxybutanoyl-CoA + NADP+  (cytosol)
   Genes: YP_001084373.1

10. Benzoate 1,2-dioxygenase, EC 1.14.12.10
   Benzoate + H+ + NADH + O2 -> Cis-1,2-Dihydroxycyclohexa-3,5-diene-1-carboxylate + NAD+  (cytosol)
   Genes: YP_001084889.1 or (YP_001084245.1 and YP_001084246.1 and YP_001084247.1)

11. 1,2-dihydrodihydroxybenzoate dehydrogenase, EC 1.3.1.25
   Cis-1,2-Dihydroxycyclohexa-3,5-diene-1-carboxylate + NAD+ -> Catechol + CO2 + NADH  (cytosol)
   Genes: YP_001084244.2

12. Catechol 1,2-dioxygenase;, EC 1.13.11.1
   Catechol + O2 -> Cis,cis-Muconate + 2 H+  (cytosol)
   Genes: YP_001084874.1

13. 2-oxopent-4-enoate hydratase, EC 4.2.1.80
   H2O + 2-Oxopent-4-enoate -> 4-Hydroxy-2-oxopentanoate  (cytosol)

14. 4-hydroxy-2-oxopentanoate aldolase, EC 4.1.2.n4, 4.1.3.39
   4-Hydroxy-2-oxopentanoate -> Acetaldehyde + Pyruvate  (cytosol)

Subsystem: Benzoate degradation